Ethanolamine degradation in Lachnoclostridium phytofermentans (strain ATCC 700394 / DSM 18823 / ISDg) (Clostridium phytofermentans)

Class: Amine and polyamine degradation

Member: Ethanolamine ammonia-lyase small subunit, gene eutC (Cphy_2645), UniProt A9KMZ5, EC 4.3.1.7
  ethanolamine = acetaldehyde + NH4(+) [RHEA:15313]
  Cofactors: adenosylcob(III)alamin
  Location: Bacterial microcompartment
  Evidence for the pathway: by sequence model
